Pathway figure: Engineering GD T Cells: Recognizing and Activating on Their Own Way
Paper: Engineering γδ T Cells: Recognizing and Activating on Their Own Way. Ruoyu Dong, et al. Front Immunol. 2022;13:889051. PMC9120431, F3
Text mining of the figure suggests these Homo sapiens genes: BTN2A1, BTN3A1, RAE1, MICA, PC, IFNG, PCNA, DAP, VAV1, GRB2, SYK, ZAP70
Text mining of the figure suggests these Mus musculus genes: ag, Cd1, Rae1, pc, pk, Ifng, Pcna, Dap, Vav1, Grb2, Syk, Zap70

Caption: The comparison of NKG2D and NCR signaling pathways between γδ T cells and NK cells. NKG2D in NK cells associates with adapter DAP10 (PI3K and Grb2-Vav1 signaling) or DAP12 (Syk/ZAP70 signaling) to directly induce cytotoxicity and/or cytokine release. NKG2D in γδ T cells not only directly triggers cytotoxicity via PI3K-dependent pathway by coupling with DAP10, but also enhances the effector function in a TCR-independent way via PKCθ. However, the impact of NKG2D-DAP12 complex on the function on γδ T cells remain elusive. NCRs in NK cells and γδ T cells can induce cytotoxicity activity. However, signaling pathways of NCRs-ligands in NK cells are well-understood, which in γδ T cells remain unclear.
